Organism: Homo sapiens

Regulation collected from pathway and interaction resources:
- hsa-miR-199b-5p targets the mRNA of [this gene product] [miRTarBase; PMID 24608802, 26043836]
- Binding partners, no direction known: CDK11A [BioGRID, HINT, HPRD, InnateDB; PMID 11683997, 11980906, 33961781, 22988298]; JMJD6 [HINT, IntAct; PMID 33961781, 23455924]; RNPS1 [HINT, HuRI, IntAct; PMID 26496610, 32296183]; SAP30BP [HINT, HuRI, IntAct; PMID 33961781, 32296183]; SRSF2 [HPRD, SPIKE; PMID 11683997, 16713569]

Intercellular roles and location: intracellular

Target: CCNL1
Identifier: Q9UK58
Protein name: Cyclin-L1